Organism: Homo sapiens

Regulation collected from pathway and interaction resources:
- AR (Androgen receptor) regulates transcription of [this gene product] [HTRIdb; PMID 20610535]
- E2F4 (Transcription factor E2F4) regulates transcription of [this gene product] [HTRIdb, PAZAR, ReMap, DoRothEA confidence B; PMID 17531812]
- Binding partners, no direction known: PLCD4 [HPRD, SPIKE; PMID 16189514]; RAN [HINT, HPRD, Lit-BM-17, SPIKE; PMID 11032817, 15545318, 11809816, 16189514]; TRAF2 [HPRD, SPIKE; PMID 16189514, 16713569]; UBE2E1 [HINT, Lit-BM-17; PMID 11032817, 15545318]; UBE2E3 [HPRD, Lit-BM-17; PMID 11809816, 15545318]

Intercellular roles and location: intracellular

Target: IPO11
Identifier: Q9UI26
Protein name: Importin-11